Clic4 (MGI:MGI:1352754)
Organism: Mus musculus
Type: Gene Ontology causal activity model

Annotated activities:
- Clic4 has chloride channel activity [sequence orthology: PMID 10593946]
- Clic4 acts causally upstream of or within retina vasculature morphogenesis in camera-type eye [mutant phenotype: PMID 19197003]
- Clic4 acts causally upstream of or within vacuolar acidification [mutant phenotype: PMID 19197003]
- Clic4 acts causally upstream of or within chloride transport [sequence orthology: PMID 10593946]
- Clic4 acts causally upstream of or within multicellular organism growth [mutant phenotype: PMID 19197003]
- Clic4 acts causally upstream of or within branching morphogenesis of an epithelial tube [mutant phenotype: PMID 19197003]
- Clic4 acts causally upstream of or within angiogenesis [mutant phenotype: PMID 19197003]
- Clic4 acts causally upstream of or within fertilization [mutant phenotype: PMID 19197003]
- Clic4 acts causally upstream of or within endothelial cell morphogenesis [mutant phenotype: PMID 19197003]
Other statements:
- Clic4 (located in membrane) [sequence similarity: PMID 10593946]
- Clic4 (located in mitochondrion (part of brain)) [high throughput direct assay: PMID 14651853]
- Clic4 (located in mitochondrion (part of heart)) [high throughput direct assay: PMID 14651853]
- Clic4 (located in mitochondrion (part of liver)) [high throughput direct assay: PMID 14651853]
- Clic4 (located in mitochondrion (part of metanephros)) [high throughput direct assay: PMID 14651853]
- Clic4 (located in mitochondrion) [direct assay: PMID 10593946]